ar, androgen receptor (Danio rerio)

Lipid-related gene in the LIPID MAPS Proteome Database (LMP012302). Gene ID 100005148. UniProt A4GT83.

Synonyms: NR3C4
Similarity: Belongs to the nuclear hormone receptor family.
Similarity: Contains nuclear receptor DNA-binding domain.
GO function: androgen receptor activity (IEA); sequence-specific DNA binding (IEA); steroid binding (IEA); zinc ion binding (IEA)
GO component: nucleus (IEA)
Domains: Androgen receptor; Nuclear hormone receptor, ligand-binding; Nuclear hormone receptor, ligand-binding, core; Steroid hormone receptor; Zinc finger, NHR/GATA-type; Zinc finger, nuclear hormone receptor-type